Reaction: NADH (MNXM10) + Oxaloglycolate (MNXM1369024) = (2R,3R)-tartrate (MNXM737997) + NAD(+) (MNXM8)
Not balanced or not checked.
Compounds:
- NADH (MNXM10; chebi:57945), C21H27N7O14P2, charge -2, SMILES NC(=O)C1=CN([C@@H]2O[C@H](COP(=O)([O-])OP(=O)([O-])OC[C@H]3O[C@@H](N4C=NC5=C4N=CN=C5N)[C@H](O)[C@@H]3O)[C@@H](O)[C@H]2O)C=CC1
- Oxaloglycolate (MNXM1369024; biggM:oxglyc)
- (2R,3R)-tartrate (MNXM737997; chebi:30924), C4H4O6, charge -2, SMILES O=C([O-])[C@H](O)[C@@H](O)C(=O)[O-]
- NAD(+) (MNXM8; chebi:57540), C21H26N7O14P2, charge -1, SMILES NC(=O)C1=CC=C[N+]([C@@H]2O[C@H](COP(=O)([O-])OP(=O)([O-])OC[C@H]3O[C@@H](N4C=NC5=C4N=CN=C5N)[C@H](O)[C@@H]3O)[C@@H](O)[C@H]2O)=C1

The same reaction in each source database:
- BiGG: H+ + Nicotinamide adenine dinucleotide - reduced + Oxaloglycolate C4H2O6 = Nicotinamide adenine dinucleotide + L-tartrate

Names: Tartrate dehydrogenase; tartrate dehydrogenase
EC numbers: 1.1.1.93 (tartrate dehydrogenase)
Source identifiers: BiGG TARTRDH
MetaNetX MNXR195581
